Pathway figure: MicroRNAs from the miR379–410 cluster regulate dendritogenesis
Paper: A boost in microRNAs shapes up the neuron. Ravi Muddashetty, et al. EMBO J. 2009 Mar 18;28(6):617-618. PMC2666025, Figure 1
Text mining of the figure suggests these Homo sapiens genes: MEF2A, MEF2C, MEF2D, BDNF, MEF2B

Caption: MicroRNAs from the miR379–410 cluster regulate dendritogenesis. Neuronal activity induces several microRNAs from the miR379–410 cluster in an Mef2-mediated pathway. One of these, miR-134, inhibits Pumilio2 protein synthesis essential for dendritogenesis.
